Compound: Luffariellolide
KEGG compound C19901

Properties
* Formula: C25H38O3
* Exact mass: 386.2821
* Mol weight: 386.57

Cross-references
* CAS: 111149-87-2
* PubChem: 135626367
* KNApSAcK: C00039661
